Purine and Pyrimidine Biosynthesis in Escherichia coli DH5[alpha]
Subsystem of iEC1368_DH5a, a genome-scale metabolic model of Escherichia coli DH5[alpha]. It holds 25 reactions and 22 genes.
The model file names no subsystems; reactions are grouped by the subsystem or pathway that their identifiers have in BiGG, VMH, KEGG or MetaCyc, so a group may be only a fragment of its pathway.

reaction | equation | compartment | EC | gene rule | PMID
Phosphoribosylaminoimidazole carboxylase (mutase rxn) | 5-amino-1-(5-phospho-D-ribosyl)imidazole-4-carboxylate ⇌ 5-phosphoribosyl-5-carboxyaminoimidazole | cytosol | 5.4.99.18 | PurE | -
Aspartate carbamoyltransferase | L-Aspartate + Carbamoyl phosphate → N-Carbamoyl-L-aspartate + H+ + Phosphate | cytosol | 2.1.3.2 | (PyrI and PyrB) or PyrB | -
Dihydroorotase | (S)-Dihydroorotate + H2O ⇌ N-Carbamoyl-L-aspartate + H+ | cytosol | 3.5.2.3 | PyrC | -
CTP synthase (glutamine) | ATP + L-Glutamine + H2O + UTP → ADP + CTP + L-Glutamate + 2 H+ + Phosphate | cytosol | 6.3.4.2 | PyrG | -
Dihydoorotic acid dehydrogenase (quinone8) | (S)-Dihydroorotate + Ubiquinone-8 → Orotate + Ubiquinol-8 | cytosol | - | PyrD | -
Orotate phosphoribosyltransferase | Orotidine 5'-phosphate + Diphosphate ⇌ Orotate + 5-Phospho-alpha-D-ribose 1-diphosphate | cytosol | 2.4.2.10 | PyrE | -
Glutamine phosphoribosyldiphosphate amidotransferase | L-Glutamine + H2O + 5-Phospho-alpha-D-ribose 1-diphosphate → L-Glutamate + Diphosphate + 5-Phospho-beta-D-ribosylamine | cytosol | 2.4.2.14 | PurF | -
Phosphoribosylglycinamide synthase | ATP + Glycine + 5-Phospho-beta-D-ribosylamine ⇌ ADP + N1-(5-Phospho-D-ribosyl)glycinamide + H+ + Phosphate | cytosol | 6.3.4.13 | PurD | -
Phosphoribosylglycinamide formyltransferase | 10-Formyltetrahydrofolate + N1-(5-Phospho-D-ribosyl)glycinamide ⇌ N2-Formyl-N1-(5-phospho-D-ribosyl)glycinamide + H+ + 5,6,7,8-Tetrahydrofolate | cytosol | 2.1.2.2 | PurN | -
Phosphoribosylformylglycinamidine synthase | ATP + N2-Formyl-N1-(5-phospho-D-ribosyl)glycinamide + L-Glutamine + H2O → ADP + 2-(Formamido)-N1-(5-phospho-D-ribosyl)acetamidine + L-Glutamate + H+ + Phosphate | cytosol | 6.3.5.3 | PurL | -
Phosphoribosylaminoimidazole synthase | ATP + 2-(Formamido)-N1-(5-phospho-D-ribosyl)acetamidine → ADP + 5-amino-1-(5-phospho-D-ribosyl)imidazole + 2 H+ + Phosphate | cytosol | 6.3.3.1 | PurM | -
Phosphoribosylaminoimidazole carboxylase | 5-amino-1-(5-phospho-D-ribosyl)imidazole + ATP + Bicarbonate → 5-phosphoribosyl-5-carboxyaminoimidazole + ADP + H+ + Phosphate | cytosol | 6.3.4.18 | PurK | -
Phosphoribosylaminoimidazolecarboxamide formyltransferase | 10-Formyltetrahydrofolate + 5-Amino-1-(5-Phospho-D-ribosyl)imidazole-4-carboxamide ⇌ 5-Formamido-1-(5-phospho-D-ribosyl)imidazole-4-carboxamide + 5,6,7,8-Tetrahydrofolate | cytosol | 2.1.2.3 | PurH | -
IMP cyclohydrolase | H2O + IMP ⇌ 5-Formamido-1-(5-phospho-D-ribosyl)imidazole-4-carboxamide | cytosol | 2.1.2.3, 3.5.4.10 | PurH | -
GAR transformylase-T | ATP + Formate + N1-(5-Phospho-D-ribosyl)glycinamide → ADP + N2-Formyl-N1-(5-phospho-D-ribosyl)glycinamide + H+ + Phosphate | cytosol | 2.1.2.- | PurT | -
Dihydroorotic acid (menaquinone-8) | (S)-Dihydroorotate + Menaquinone 8 → Menaquinol 8 + Orotate | cytosol | - | PyrD | -
Orotidine-5'-phosphate decarboxylase | H+ + Orotidine 5'-phosphate → CO2 + UMP | cytosol | 4.1.1.23 | PyrF | -
Phosphoribosylaminoimidazolesuccinocarboxamide synthase | 5-amino-1-(5-phospho-D-ribosyl)imidazole-4-carboxylate + L-Aspartate + ATP → (S)-2-[5-Amino-1-(5-phospho-D-ribosyl)imidazole-4-carboxamido]succinate + ADP + H+ + Phosphate | cytosol | 6.3.2.6 | PurC | -
Adenylosuccinate lyase | (S)-2-[5-Amino-1-(5-phospho-D-ribosyl)imidazole-4-carboxamido]succinate ⇌ 5-Amino-1-(5-Phospho-D-ribosyl)imidazole-4-carboxamide + Fumarate | cytosol | 4.3.2.2 | PurB | -
Adenylsuccinate lyase | N6-(1,2-Dicarboxyethyl)-AMP ⇌ AMP + Fumarate | cytosol | 4.3.2.2 | PurB | -
Fumarate dependent DHORD | (S)-Dihydroorotate + Fumarate → Orotate + Succinate | cytosol | 1.3.98.1 | - | -
Adenylosuccinate synthase | L-Aspartate + GTP + IMP → N6-(1,2-Dicarboxyethyl)-AMP + GDP + 2 H+ + Phosphate | cytosol | 6.3.4.4 | PurA | -
GMP reductase | GMP + 2 H+ + NADPH → IMP + NADP+ + Ammonium | cytosol | 1.7.1.7 | GuaC | -
IMP dehydrogenase | H2O + IMP + NAD+ → H+ + NADH + Xanthosine 5'-phosphate | cytosol | 1.1.1.205 | GuaB | -
GMP synthase | ATP + L-Glutamine + H2O + Xanthosine 5'-phosphate → AMP + L-Glutamate + GMP + 2 H+ + Diphosphate | cytosol | 6.3.5.2 | GuaA | -

Genes: PurB, PurA, PurH, PurK, PurE, PyrI, PyrB, PyrG, PyrD, PyrC, GuaC, GuaA, PurN, PurT, GuaB, PurF, PyrF, PyrE, PurD, PurM, PurC, PurL